Organism: Thermotoga sp. (strain RQ2)

Sub-pathway: (S)-lactate from pyruvate
Step 1 of 1: L-lactate dehydrogenase, gene ldh (TRQ2_0952), UniProt B1LAF5, EC 1.1.1.27
  (S)-lactate + NAD(+) = pyruvate + NADH + H(+) [RHEA:23444]
  Regulation: Allosterically activated by fructose 1,6-bisphosphate (FBP).
  Location: Cytoplasm
  Function: Catalyzes the conversion of lactate to pyruvate.
  Evidence for the pathway: by sequence model

Pathway: pyruvate fermentation to lactate (fermentation) in Thermotoga sp. (strain RQ2).
